A tailoring enzyme of natural product biosynthesis.

Organism: Haemophilus influenzae (strain 86-028NP)
Cofactors: Fe
Multinuclear nonheme iron-dependent oxidase

Reaction 1: heterocyclization, oxidation. Heterocyclization and Oxidation of Cys
  NCCCCC(N)C(=O)NC(CS)C(=O)NCC(=O)O => NCCCCC(N)C1=NC(=C(S)NCC(=O)O)C(=O)O1 (Lys-Cys-Gly to oxazolone and thioamide pair) [intermediate]
  reaction SMARTS: [#7]-[#6]-[#6]-[#6]-[#6]-[#6](-[#6](-[#7]-[#6](-[#6](-[#7]-[#6]-[#6](-[#8])=[#8])=[#8])-[#6]-[#16])=[#8])-[#7]>>[#7]-[#6]-[#6]-[#6]-[#6]-[#6](-[#6]1-[#8]-[#6](=[#8])-[#6](=[#6](-[#7]-[#6]-[#6](-[#8])=[#8])-[#16])-[#7]=1)-[#7]
  evidence: Heterologous expression; doi:10.1073/pnas.2408092121

References: doi:10.1073/pnas.2408092121

The enzyme is HvfB, A multinuclear nonheme iron-dependent oxidase (MITE MITE0000344; uniprot Q4QL35, genpept AAX88262.1).